Anesthetics, Combined
Homo sapiens, Comparative Toxicogenomics Database, MeSH D019162

Anesthetics, Combined results in increased activity of protein:
- REN (PMID 453612)

Interactions in context:
- Nitroprusside promotes the reaction [Anesthetics, Combined results in increased activity of REN protein] (PMID 453612, 7020487)
- Propranolol affects the reaction [Anesthetics, Combined results in increased activity of REN protein] (PMID 7020487)
- Propranolol affects the reaction [Nitroprusside promotes the reaction [Anesthetics, Combined results in increased activity of REN protein]] (PMID 7020487)
